Four most related metabolic pathways in digestive system tumors
HCMMD: systematic evaluation of metabolites in body fluids as liquid biopsy biomarker for human cancers. Xun Dong, et al. Aging (Albany NY). 2024 Apr 30;16(8). PMC11087094, F3

The four most related metabolic pathways in digestive system tumors. The metabolic process of metabolites and the proteins involved in their regulation. Differentially expressed metabolites (red), unchanged metabolites (grey), regulated proteins (yellow), metabolic pathway names (blue). Abbreviations: ACY1: aminoacylase; ADSL: adenylosuccinate lyase; ADSS1: adenylosuccinate synthase 1; AGST: alanine-glyoxylate transaminase; ARG1: arginase 1; AS: asparagine synthase; ASL: argininosuccinate lyase; ASS1: argininosuccinate synthase 1; GCAT: glycine C-acetyltransferase; GLS: glutaminase; GLT1: glutamate synthase; GLUT1: glucose transporter 1; glyA: glycine hydroxymethyltransferase; GOT1L1: glutamic-oxaloacetic transaminase 1 like 1; ilvE: branched-chain amino acid aminotransferase; IL4I1: interleukin 4 induced 1; OTC: ornithine transcarbamylase; PC: pyruvate carboxylase; SDS: threonine ammonia-lyase; SCL1A5: solute carrier family 1; TDH: threonine 3-dehydrogenase

Possible Homo sapiens genes, matched automatically to the figure's text: ASS1, ASL, ARG1, GCAT, OTC, ACY1, TDH, SDS, GLS, PC, GOT1L1, ADSS1
